Curated chemical-gene interactions, Comparative Toxicogenomics Database (part 6 of 7)
Organism: Homo sapiens

- the compound results in increased negative regulation of cell population proliferation, in A549 Cells (PMID 28474156, 30185695, 31381934)
- the compound results in increased negative regulation of cell population proliferation, in Precursor Cells, B-Lymphoid, Cell Line (PMID 31294882)
- the compound results in increased negative regulation of cell population proliferation, in Neural Stem Cells, Cell Line, Transformed (PMID 31189234)
- SB 203580 inhibits the reaction [the compound results in increased negative regulation of cell population proliferation], in A549 Cells (PMID 31381934)
- the compound results in increased negative regulation of DNA methylation, in Neural Stem Cells, Cell Line, Transformed (PMID 31189234)
- Acetylcysteine inhibits the reaction [the compound results in increased negative regulation of mitochondrial membrane potential], in Lymphocytes (PMID 32527420)
- Emulsions promotes the reaction [Quercetin inhibits the reaction [the compound results in increased negative regulation of mitochondrial membrane potential]], in Lymphocytes (PMID 32527420)
- GHRL protein inhibits the reaction [the compound results in increased negative regulation of mitochondrial membrane potential], in A549 Cells (PMID 31381934)
- [the compound co-treated with Maneb] results in increased negative regulation of mitochondrial membrane potential, in Mesenchymal Stem Cells, Neurons (PMID 34897981)
- the compound results in increased negative regulation of mitochondrial membrane potential, in A549 Cells (PMID 31381934)
- the compound results in increased negative regulation of mitochondrial membrane potential, in Lymphocytes (PMID 32527420)
- the compound results in increased negative regulation of mitochondrial membrane potential, in Mesenchymal Stem Cells, Neurons (PMID 34897981)
- Plant Extracts inhibits the reaction [[the compound co-treated with Maneb] results in increased negative regulation of mitochondrial membrane potential], in Mesenchymal Stem Cells, Neurons (PMID 34897981)
- Quercetin inhibits the reaction [the compound results in increased negative regulation of mitochondrial membrane potential], in Lymphocytes (PMID 32527420)
- SB 203580 inhibits the reaction [the compound results in increased negative regulation of mitochondrial membrane potential], in A549 Cells (PMID 31381934)
- the compound promotes the reaction [Oxaliplatin results in increased negative regulation of mitotic cell cycle], in HT29 Cells (PMID 26674755)
- the compound results in increased negative regulation of mitotic cell cycle, in Astrocytes, Cell Line, Tumor (PMID 29454966)
- ABCC1 protein promotes the reaction [cycloartenyl ferulate inhibits the reaction [the compound results in increased negative regulation of mitotic cell cycle phase transition]], in Kidney Tubules, Proximal, Cell Line, Transformed (PMID 26358524)
- cycloartenyl ferulate inhibits the reaction [the compound results in increased negative regulation of mitotic cell cycle phase transition], in Kidney Tubules, Proximal, Cell Line, Transformed (PMID 26358524)
- the compound results in increased negative regulation of mitotic cell cycle phase transition, in Kidney Tubules, Proximal, Cell Line, Transformed (PMID 26358524)
- [ATP7A protein results in increased susceptibility to the compound] which results in increased negative regulation of superoxide dismutase activity, in Jurkat Cells (PMID 29058724)
- [ferulic acid analog co-treated with betadex] inhibits the reaction [the compound results in increased negative regulation of superoxide dismutase activity], in Lung, Fibroblasts, Cell Line (PMID 37615264)
- the compound results in increased negative regulation of superoxide dismutase activity, in Lung, Fibroblasts, Cell Line (PMID 37615264)
- DNAJC3 protein inhibits the reaction [the compound results in increased neuron apoptotic process], in Neurons, Cell Line, Tumor (PMID 31966674)
- the compound results in increased neuron apoptotic process, in Neurons, Cell Line, Tumor (PMID 31966674)
- MT2A protein inhibits the reaction [the compound results in increased neuron death], in Preoptic Area, Dopaminergic Neurons (PMID 34623211)
- MT2A protein inhibits the reaction [the compound results in increased neuron death], in Telencephalon, Dopaminergic Neurons (PMID 34623211)
- MT2A protein inhibits the reaction [the compound results in increased neuron death], in Rhombencephalon, Dopaminergic Neurons (PMID 34623211)
- the compound results in decreased neuron differentiation, in Fetal Blood, Neural Stem Cells, Cells, Cultured (PMID 31400064)
- the compound results in increased neuron projection, in Brain, Astrocytes, Cell Line, Tumor (PMID 30280190)
- [Lithium Chloride results in increased abundance of Lithium] inhibits the reaction [the compound results in decreased neuron projection development], in Neurons, Cell Line, Tumor (PMID 26074776)
- MIR34A mRNA inhibits the reaction [[Lithium Chloride results in increased abundance of Lithium] inhibits the reaction [the compound results in decreased neuron projection development]], in Neurons, Cell Line, Tumor (PMID 26074776)
- NFE2L2 protein affects the reaction [[Lithium Chloride results in increased abundance of Lithium] inhibits the reaction [the compound results in decreased neuron projection development]], in Neurons, Cell Line, Tumor (PMID 26074776)
- the compound results in decreased neuron projection development, in Neurons, Cell Line, Tumor (PMID 26074776)
- 1,2-bis(2-aminophenoxy)ethane N,N,N',N'-tetraacetic acid acetoxymethyl ester inhibits the reaction [the compound results in increased nitric oxide biosynthetic process], in Neurons, Cell Line, Tumor (PMID 19526292)
- 7-nitroindazole inhibits the reaction [the compound results in increased nitric oxide biosynthetic process], in Neurons, Cell Line, Tumor (PMID 19526292)
- the compound results in increased nitric oxide biosynthetic process, in Neurons, Cell Line, Tumor (PMID 19526292)
- the compound results in increased nitric oxide biosynthetic process, in Foreskin, Fibroblasts, Cell Line (PMID 30243747)
- Plant Extracts inhibits the reaction [the compound results in increased nitric oxide biosynthetic process], in Foreskin, Fibroblasts, Cell Line (PMID 30243747)
- 7-nitroindazole inhibits the reaction [the compound results in increased nitric-oxide synthase activity], in Neurons, Cell Line, Tumor (PMID 19526292)
- the compound results in increased nitric-oxide synthase activity, in Neurons, Cell Line, Tumor (PMID 19526292)
- NEAT1 protein affects the reaction [the compound results in increased paraspeckles], in HEK293 Cells, Cell Nucleus (PMID 31311324)
- the compound results in increased paraspeckles, in HEK293 Cells, Cell Nucleus (PMID 31311324)
- the compound results in increased peptidyl-cystine sulfhydration, in Neural Stem Cells, Cell Line, Tumor (PMID 26409479)
- 2-(4-morpholinyl)-8-phenyl-4H-1-benzopyran-4-one inhibits the reaction [salvin inhibits the reaction [the compound results in increased positive regulation of apoptotic DNA fragmentation]], in Neural Stem Cells, Cell Line, Tumor (PMID 26686574)
- ABCC1 protein promotes the reaction [cycloartenyl ferulate inhibits the reaction [the compound results in increased positive regulation of apoptotic DNA fragmentation]], in Kidney Tubules, Proximal, Cell Line, Transformed (PMID 26358524)
- cycloartenyl ferulate inhibits the reaction [the compound results in increased positive regulation of apoptotic DNA fragmentation], in Kidney Tubules, Proximal, Cell Line, Transformed (PMID 26358524)
- the compound results in increased positive regulation of apoptotic DNA fragmentation, in Neural Stem Cells, Cell Line, Tumor (PMID 26686574)
- the compound results in increased positive regulation of apoptotic DNA fragmentation, in Kidney Tubules, Proximal, Cell Line, Transformed (PMID 26358524)
- salvin inhibits the reaction [the compound results in increased positive regulation of apoptotic DNA fragmentation], in Neural Stem Cells, Cell Line, Tumor (PMID 26686574)
- Acetylcysteine inhibits the reaction [the compound results in increased positive regulation of apoptotic process], in A549 Cells (PMID 31381934)
- ADIPOQ protein inhibits the reaction [the compound results in increased positive regulation of apoptotic process], in Lung, Fibroblasts, Cells, Cultured (PMID 25945502)
- ADIPOR1 protein promotes the reaction [ADIPOQ protein inhibits the reaction [the compound results in increased positive regulation of apoptotic process]], in Lung, Fibroblasts, Cells, Cultured (PMID 25945502)
- Curcumin inhibits the reaction [the compound results in increased positive regulation of apoptotic process], in Neural Stem Cells, Cell Line, Tumor (PMID 27003823)
- [ferulic acid co-treated with betadex analog] inhibits the reaction [the compound results in increased positive regulation of apoptotic process], in Lung, Fibroblasts, Cell Line (PMID 37615264)
- GHRL protein inhibits the reaction [the compound results in increased positive regulation of apoptotic process], in A549 Cells (PMID 31381934)
- Mn(III) 5,10,15,20-tetrakis(N-methylpyridinium-2-yl)porphyrin inhibits the reaction [the compound results in increased positive regulation of apoptotic process], in A549 Cells (PMID 30185695)
- the compound promotes the reaction [Oxaliplatin results in increased positive regulation of apoptotic process], in HT29 Cells (PMID 26674755)
- the compound results in increased positive regulation of apoptotic process, in Lung, Fibroblasts, Cells, Cultured (PMID 25945502)
- the compound results in increased positive regulation of apoptotic process, in Lung, Cell Line, Tumor (PMID 28363843)
- the compound results in increased positive regulation of apoptotic process, in Neural Stem Cells, Cell Line (PMID 27220436)
- the compound results in increased positive regulation of apoptotic process, in Neural Stem Cells, Cell Line, Tumor (PMID 27003823)
- the compound results in increased positive regulation of apoptotic process, in A549 Cells (PMID 28474156, 30185695, 31381934)
- the compound results in increased positive regulation of apoptotic process, in Keratinocytes, Cell Line (PMID 31385236)
- the compound results in increased positive regulation of apoptotic process, in Lung, Fibroblasts, Cell Line (PMID 37615264)
- pyrazolanthrone inhibits the reaction [the compound results in increased positive regulation of apoptotic process], in A549 Cells (PMID 28474156)
- SB 203580 inhibits the reaction [the compound results in increased positive regulation of apoptotic process], in A549 Cells (PMID 31381934)
- TLR9 protein promotes the reaction [the compound results in increased positive regulation of apoptotic process], in Lung, Cell Line, Tumor (PMID 28363843)
- the compound results in decreased positive regulation of autophagy, in Neural Stem Cells, Cell Line, Tumor (PMID 26409479)
- the compound results in increased positive regulation of autophagy, in Neural Stem Cells, Cell Line (PMID 27220436)
- 2,3,2-tetramine promotes the reaction [the compound results in increased positive regulation of cell death], in Jurkat Cells (PMID 29058724)
- Acetylcysteine inhibits the reaction [the compound results in increased positive regulation of cell death], in Lymphocytes (PMID 32527420)
- ATG5 protein mutant form promotes the reaction [the compound results in increased positive regulation of cell death], in Neural Stem Cells, Cell Line, Tumor (PMID 26409479)
- ATP7A protein promotes the reaction [the compound analog results in increased positive regulation of cell death], in Jurkat Cells (PMID 29058724)
- ATP7A protein promotes the reaction [the compound results in increased positive regulation of cell death], in Jurkat Cells (PMID 29058724)
- Cycloheximide promotes the reaction [the compound results in increased positive regulation of cell death], in Neural Stem Cells, Cell Line, Tumor (PMID 26409479)
- Emulsions promotes the reaction [Quercetin inhibits the reaction [the compound results in increased positive regulation of cell death]], in Lymphocytes (PMID 32527420)
- ND5 gene mutant form inhibits the reaction [the compound results in increased positive regulation of cell death], in Skin, Fibroblasts, Cells, Cultured (PMID 31669237)
- ND6 gene mutant form inhibits the reaction [the compound results in increased positive regulation of cell death], in Skin, Fibroblasts, Cells, Cultured (PMID 31669237)
- NFE2L2 protein promotes the reaction [salvin inhibits the reaction [the compound results in increased positive regulation of cell death]], in Neural Stem Cells, Cell Line, Tumor (PMID 26686574)
- the compound analog results in increased positive regulation of cell death, in Jurkat Cells (PMID 29058724)
- [the compound co-treated with Methylmercury Compounds] results in increased positive regulation of cell death, in Astrocytes, Cell Line (PMID 26111762)
- the compound results in increased positive regulation of cell death, in Kidney Tubules, Proximal, Cell Line (PMID 25015657)
- the compound results in increased positive regulation of cell death, in Skin, Fibroblasts, Cells, Cultured (PMID 10464329, 31669237)
- the compound results in increased positive regulation of cell death, in Lung, Cell Line, Tumor (PMID 1850207, 26597533)
- the compound results in increased positive regulation of cell death, in Neurons, Cell Line, Tumor (PMID 24462953)
- the compound results in increased positive regulation of cell death, in Neuroepithelial Cells, Cell Line, Tumor (PMID 25693864)
- the compound results in increased positive regulation of cell death, in Hep G2 Cells (PMID 26196221)
- the compound results in increased positive regulation of cell death, in HEK293 Cells (PMID 26196221)
- the compound results in increased positive regulation of cell death, in HT29 Cells (PMID 26674755)
- the compound results in increased positive regulation of cell death, in Neural Stem Cells, Cell Line, Tumor (PMID 21215799, 26409479, 26498265)
- the compound results in increased positive regulation of cell death, in Fetus, Lung, Fibroblasts, Cell Line (PMID 21215799)
- the compound results in increased positive regulation of cell death, in Neural Stem Cells, Cell Line (PMID 26649146)
- the compound results in increased positive regulation of cell death, in Embryo, Mammalian, Lung, Fibroblasts, Cells, Cultured (PMID 27682480)
- the compound results in increased positive regulation of cell death, in Jurkat Cells (PMID 29058724)
- the compound results in increased positive regulation of cell death, in A549 Cells (PMID 29058724)
- the compound results in increased positive regulation of cell death, in Lymphocytes (PMID 32527420)
- Plant Preparations inhibits the reaction [the compound results in increased positive regulation of cell death], in Lung, Cell Line, Tumor (PMID 26597533)
- POR protein promotes the reaction [the compound results in increased positive regulation of cell death], in Jurkat Cells (PMID 29058724)
- POR protein promotes the reaction [the compound results in increased positive regulation of cell death], in A549 Cells (PMID 29058724)
- Quercetin inhibits the reaction [the compound results in increased positive regulation of cell death], in Lymphocytes (PMID 32527420)
- Resveratrol inhibits the reaction [the compound results in increased positive regulation of cell death], in Fetus, Lung, Fibroblasts, Cell Line (PMID 21215799)
- Resveratrol inhibits the reaction [the compound results in increased positive regulation of cell death], in Neural Stem Cells, Cell Line, Tumor (PMID 21215799)
- SLC45A4 protein promotes the reaction [the compound analog results in increased positive regulation of cell death], in Jurkat Cells (PMID 29058724)
- SLC45A4 protein promotes the reaction [the compound results in increased positive regulation of cell death], in Jurkat Cells (PMID 29058724)
- SOD2 protein inhibits the reaction [the compound results in increased positive regulation of cell death], in Skin, Fibroblasts, Cells, Cultured (PMID 10464329)
- SOD2 protein promotes the reaction [Resveratrol inhibits the reaction [the compound results in increased positive regulation of cell death]], in Fetus, Lung, Fibroblasts, Cell Line (PMID 21215799)
- TNF protein inhibits the reaction [the compound results in increased positive regulation of cell death], in Lung, Cell Line, Tumor (PMID 1850207)
- valspodar promotes the reaction [the compound results in increased positive regulation of cell death], in Kidney Tubules, Proximal, Cell Line (PMID 25015657)
- the compound results in increased positive regulation of cell migration, in A549 Cells (PMID 30265375)
- sodium bisulfide inhibits the reaction [the compound results in increased positive regulation of cell migration], in A549 Cells (PMID 30265375)
- the compound promotes the reaction [Oxaliplatin results in decreased positive regulation of cell population proliferation], in HT29 Cells (PMID 26674755)
- the compound results in decreased positive regulation of cell population proliferation, in HT29 Cells (PMID 26674755)
- the compound results in decreased positive regulation of cell population proliferation, in Neural Stem Cells, Cell Line (PMID 27220436)
- betadex analog promotes the reaction [ferulic acid inhibits the reaction [the compound results in increased positive regulation of cellular response to oxidative stress]], in Lung, Fibroblasts, Cell Line (PMID 37615264)
- ferulic acid inhibits the reaction [the compound results in increased positive regulation of cellular response to oxidative stress], in Lung, Fibroblasts, Cell Line (PMID 37615264)
- the compound results in increased positive regulation of cellular response to oxidative stress, in Lung, Fibroblasts, Cell Line (PMID 37615264)
- the compound results in increased positive regulation of clathrin-dependent endocytosis, in Astrocytes, Cell Line, Tumor (PMID 28182653)
- [the compound results in increased positive regulation of clathrin-dependent endocytosis] which affects the localization of APOD protein, in Astrocytes, Cell Line, Tumor (PMID 28182653)
- 3-(4-(morpholin-4-yl)-7H-pyrrolo(2,3-d)pyrimidin-5-yl)benzonitrile inhibits the reaction [[the compound co-treated with Maneb] inhibits the reaction [Dopamine results in increased positive regulation of cytosolic calcium ion concentration]], in Mesenchymal Stem Cells, Neurons (PMID 34897981)
- Mn(III) 5,10,15,20-tetrakis(N-methylpyridinium-2-yl)porphyrin inhibits the reaction [the compound results in increased positive regulation of cytosolic calcium ion concentration], in A549 Cells (PMID 30185695)
- [the compound co-treated with Maneb] inhibits the reaction [Dopamine results in increased positive regulation of cytosolic calcium ion concentration], in Mesenchymal Stem Cells, Neurons (PMID 34897981)
- the compound results in increased positive regulation of cytosolic calcium ion concentration, in A549 Cells (PMID 30185695)
- Plant Extracts inhibits the reaction [[the compound co-treated with Maneb] inhibits the reaction [Dopamine results in increased positive regulation of cytosolic calcium ion concentration]], in Mesenchymal Stem Cells, Neurons (PMID 34897981)
- [the compound results in increased activity of JUN protein] which results in increased positive regulation of DNA-binding transcription factor activity, in A549 Cells (PMID 28474156)
- pyrazolanthrone inhibits the reaction [[the compound results in increased activity of JUN protein] which results in increased positive regulation of DNA-binding transcription factor activity], in A549 Cells (PMID 28474156)
- EIF2S1 protein promotes the reaction [salubrinal inhibits the reaction [the compound results in increased positive regulation of endoplasmic reticulum stress-induced intrinsic apoptotic signaling pathway]], in A549 Cells (PMID 28986289)
- the compound results in increased positive regulation of endoplasmic reticulum stress-induced intrinsic apoptotic signaling pathway, in A549 Cells (PMID 28986289)
- salubrinal inhibits the reaction [the compound results in increased positive regulation of endoplasmic reticulum stress-induced intrinsic apoptotic signaling pathway], in A549 Cells (PMID 28986289)
- the compound results in increased positive regulation of epithelial to mesenchymal transition, in A549 Cells (PMID 30265375, 37689312)
- sodium bisulfide inhibits the reaction [the compound results in increased positive regulation of epithelial to mesenchymal transition], in A549 Cells (PMID 30265375)
- WISP1 protein promotes the reaction [the compound results in increased positive regulation of epithelial to mesenchymal transition], in A549 Cells (PMID 37689312)
- 6-bromoindirubin-3'-oxime promotes the reaction [the compound results in increased positive regulation of extrinsic apoptotic signaling pathway], in Lung, Cell Line, Tumor (PMID 28414160)
- the compound results in increased positive regulation of extrinsic apoptotic signaling pathway via death domain receptors, in Lung, Cell Line, Tumor (PMID 28414160)
- the compound results in decreased positive regulation of glutathione peroxidase activity, in Prostate, Cell Line, Tumor (PMID 26468117)
- the compound promotes the reaction [Antigens, Dermatophagoides results in increased positive regulation of inflammatory response], in Macrophages (PMID 34097952)
- the compound results in increased positive regulation of JNK cascade, in A549 Cells (PMID 31381934)
- the compound results in increased positive regulation of late endosome to lysosome transport, in Astrocytes, Cell Line, Tumor (PMID 28182653)
- the compound results in increased positive regulation of late endosome to lysosome transport, in Neural Stem Cells, Cell Line, Tumor (PMID 28182653)
- [the compound results in increased positive regulation of late endosome to lysosome transport] which affects the localization of APOD protein, in Astrocytes, Cell Line, Tumor (PMID 28182653)
- [the compound results in increased positive regulation of late endosome to lysosome transport] which affects the localization of APOD protein, in Neural Stem Cells, Cell Line, Tumor (PMID 28182653)
- the compound results in decreased positive regulation of mitochondrial electron transport, NADH to ubiquinone, in Neural Stem Cells, Cell Line, Tumor, Mitochondria (PMID 26686574)
- salvin inhibits the reaction [the compound results in decreased positive regulation of mitochondrial electron transport, NADH to ubiquinone], in Neural Stem Cells, Cell Line, Tumor, Mitochondria (PMID 26686574)
- the compound results in increased positive regulation of mitochondrial fission, in Neural Stem Cells, Cell Line, Tumor (PMID 28215578)
- Curcumin inhibits the reaction [the compound results in decreased positive regulation of mitochondrial membrane potential], in Neural Stem Cells, Cell Line, Tumor (PMID 27003823)
- Mn(III) 5,10,15,20-tetrakis(N-methylpyridinium-2-yl)porphyrin inhibits the reaction [the compound results in decreased positive regulation of mitochondrial membrane potential], in A549 Cells (PMID 30185695)
- the compound results in decreased positive regulation of mitochondrial membrane potential, in Neural Stem Cells, Cell Line, Tumor (PMID 26686574, 27003823)
- the compound results in decreased positive regulation of mitochondrial membrane potential, in A549 Cells (PMID 30185695)
- salvin inhibits the reaction [the compound results in decreased positive regulation of mitochondrial membrane potential], in Neural Stem Cells, Cell Line, Tumor (PMID 26686574)
- MFN2 inhibits the reaction [the compound results in increased positive regulation of neuron death], in Substantia Nigra, Dopaminergic Neurons (PMID 28215578)
- MFN2 inhibits the reaction [[the compound results in increased positive regulation of neuron death] which results in decreased expression of TH protein], in Substantia Nigra, Dopaminergic Neurons (PMID 28215578)
- MFN2 inhibits the reaction [[the compound results in increased positive regulation of neuron death] which results in decreased expression of TH protein], in Corpus Striatum, Presynaptic Terminals (PMID 28215578)
- the compound results in increased positive regulation of neuron death, in Neural Stem Cells, Cell Line, Tumor (PMID 28215578)
- the compound results in increased positive regulation of neuron death, in Cell Line, Tumor (PMID 30372676)
- PARK7 protein inhibits the reaction [the compound results in increased positive regulation of neuron death], in Cell Line, Tumor (PMID 30372676)
- [the compound results in increased activity of RELA protein] which results in increased positive regulation of NF-kappaB transcription factor activity, in A549 Cells (PMID 28474156)
- pyrazolanthrone inhibits the reaction [[the compound results in increased activity of RELA protein] which results in increased positive regulation of NF-kappaB transcription factor activity], in A549 Cells (PMID 28474156)
- the compound results in increased positive regulation of NIK/NF-kappaB signaling, in Embryonic Structures, Neurons, Cell Line, Transformed (PMID 24060684)
- the compound results in increased positive regulation of NIK/NF-kappaB signaling, in Synovial Membrane, Fibroblasts, Cells, Cultured (PMID 24609059)
- the compound results in decreased positive regulation of nitric oxide biosynthetic process, in Prostate, Cell Line, Tumor (PMID 26468117)
- the compound results in increased positive regulation of nitric oxide biosynthetic process, in Neural Stem Cells, Cell Line, Tumor (PMID 26686574)
- salvin inhibits the reaction [the compound results in increased positive regulation of nitric oxide biosynthetic process], in Neural Stem Cells, Cell Line, Tumor (PMID 26686574)
- Acetylcysteine inhibits the reaction [the compound results in increased positive regulation of p38MAPK cascade], in A549 Cells (PMID 31381934)
- GHRL protein inhibits the reaction [the compound results in increased positive regulation of p38MAPK cascade], in A549 Cells (PMID 31381934)
- the compound results in increased positive regulation of p38MAPK cascade, in A549 Cells (PMID 31381934)
- the compound results in increased positive regulation of PERK-mediated unfolded protein response, in A549 Cells (PMID 28986289)
- the compound affects positive regulation of proteasomal protein catabolic process, in Neural Stem Cells, Cell Line, Tumor (PMID 26409479)
- the compound results in increased positive regulation of protein import into nucleus, in Neural Stem Cells, Cell Line (PMID 26649146)
- [the compound results in increased positive regulation of protein import into nucleus] which affects the localization of NFE2L2 protein, in Neural Stem Cells, Cell Line (PMID 26649146)
- the compound results in increased positive regulation of protein kinase C activity, in Neural Stem Cells, Cell Line (PMID 26649146)
- [[the compound results in increased superoxide anion generation] which results in increased abundance of Hydrogen Peroxide] which results in increased positive regulation of protein localization to nucleus, in HeLa Cells (PMID 31162603)
- [[[the compound results in increased superoxide anion generation] which results in increased abundance of Hydrogen Peroxide] which results in increased positive regulation of protein localization to nucleus] which affects the localization of SOD1 protein, in HeLa Cells (PMID 31162603)
- the compound results in increased positive regulation of protein localization to plasma membrane, in Lung, Cell Line, Tumor (PMID 28414160)
- [the compound results in increased positive regulation of protein localization to plasma membrane] which affects the localization of TNFRSF10B protein, in Lung, Cell Line, Tumor (PMID 28414160)
- the compound results in increased positive regulation of protein targeting to vacuole involved in autophagy, in Astrocytes, Cell Line, Tumor (PMID 28182653)
- [the compound results in increased positive regulation of protein targeting to vacuole involved in autophagy] which affects the localization of APOD protein, in Astrocytes, Cell Line, Tumor (PMID 28182653)
- the compound results in decreased positive regulation of protein ubiquitination, in Neural Stem Cells, Cell Line (PMID 26409479)
- mitoquinone inhibits the reaction [the compound results in increased positive regulation of pyroptosis], in Kidney, Cell Line (PMID 38237652)
- the compound results in increased positive regulation of pyroptosis, in Kidney, Cell Line (PMID 38237652)
- Acetylcysteine inhibits the reaction [the compound results in increased positive regulation of reactive oxygen species biosynthetic process], in A549 Cells (PMID 31381934)
- Acetylcysteine inhibits the reaction [the compound results in increased positive regulation of reactive oxygen species biosynthetic process], in Lymphocytes (PMID 32527420)

Compound: Paraquat (MeSH D010269)
